Components of Cytoplasmic Translation

Organism: Plasmodium falciparum 3D7
Source: Malaria Parasite Metabolic Pathways (MPMP)

Category: Genetic Information Processing > Translation

Proteins in the map:
- PF3D7_0107600: eukaryotic translation initiation factor 2-alpha kinase 2
- PF3D7_0210100: 60S ribosomal protein L37ae, putative
- PF3D7_0217800: 40S ribosomal protein S26
- PF3D7_0219200: 40S ribosomal protein S30
- PF3D7_0306900: 40S ribosomal protein S23, putative
- PF3D7_0307100: 40S ribosomal protein S12, putative
- PF3D7_0307200: 60S ribosomal protein L7, putative
- PF3D7_0316800: 40S ribosomal protein S15A, putative
- PF3D7_0317600: 40S ribosomal protein S11, putative
- PF3D7_0422400: 40S ribosomal protein S19
- PF3D7_0503800: 60S ribosomal protein L31
- PF3D7_0507100: 60S ribosomal protein L4
- PF3D7_0516900: 60S ribosomal protein L2
- PF3D7_0519400: 40S ribosomal protein S24
- PF3D7_0611700: 60S ribosomal protein L39
- PF3D7_0614500: 60S ribosomal protein L19
- PF3D7_0628200: eukaryotic translation initiation factor 2-alpha kinase
- PF3D7_0706400: 60S ribosomal protein L37
- PF3D7_0710600: 60S ribosomal protein L34
- PF3D7_0825200: translation initiation factor IF-3
- PF3D7_0903900: 60S ribosomal protein L32
- PF3D7_1026800: 40S ribosomal protein S2
- PF3D7_1027800: 60S ribosomal protein L3
- PF3D7_1109900: 60S ribosomal protein L36
- PF3D7_1123400: eukaryotic peptide chain release factor GTP-binding subunit, putative, erf3
- PF3D7_1130100: 60S ribosomal protein L38
- PF3D7_1130200: 60S ribosomal protein P0
- PF3D7_1142500: 60S ribosomal protein L28
- PF3D7_1144000: 40S ribosomal protein S21
- PF3D7_1144300: 60S ribosomal protein L41
- PF3D7_1204300: eukaryotic translation initiation factor 5A
- PF3D7_1224300: polyadenylate-binding protein 1, putative
- PF3D7_1308300: 40S ribosomal protein S27
- PF3D7_1317800: 40S ribosomal protein S19
- PF3D7_1323400: 60S ribosomal protein L23
- PF3D7_1342000: 40S ribosomal protein S6
- PF3D7_1358800: 40S ribosomal protein S15
- PF3D7_1421200: 40S ribosomal protein S25
- PF3D7_1426000: 60S ribosomal protein L21
- PF3D7_1460700: 60S ribosomal protein L27
- PF3D7_1465900: 40S ribosomal protein S3
